Organism: Homo sapiens

Regulation collected from pathway and interaction resources:
- PIM2 (Serine/threonine-protein kinase pim-2) acts on [this gene product] [HPRD, PhosphoPoint, SPIKE; PMID 16169070, 16713569]
- Signalling regulators without a cited paper, each acts on [this gene product]: AURKB [PhosphoSite, iPTMnet]
- Signalling regulators without a cited paper, each activates [this gene product]: EIF5B, EIF6 [Wang]
- MYC (Myc proto-oncogene protein) induces transcription of [this gene product] [ENCODE-proximal, GEREDB, TFactS; PMID 11085504, 16770008]
- Phosphorylation at Ser104 by AURKB [PhosphoSite]
- Binding partners, no direction known: HNRNPA1 [HPRD, SPIKE; PMID 16169070]; RPL10 [HINT, Wang; PMID 25957688, 31160784, 35674491, 36259929, 36909531, 37020024, 37410842, 38383789]; RPL10L [HINT, Wang; PMID 23636399, 25901680, 27665925, 29143818, 31080011, 32268098, 32601485, 32669547, 32680882, 32687489, 33009412, 33479117, 36302773, 37992713, 38227611, 38383785]; RPL18A [HINT, Wang; PMID 23636399, 25901680, 25957688, 27665925, 29143818, 31080011, 31160784, 32268098, 32601485, 32669547, 32680882, 32687489, 33009412, 33479117, 35674491, 36259929, 36302773, 36909531, 37020024, 37410842, 37491604, 37992713, 38227611, 38383785, 38383789]; RPL29 [HINT, Wang; PMID 23636399, 25901680, 25957688, 29143818, 31080011, 31160784, 32268098, 32601485, 32669547, 32680882, 32687489, 33009412, 33479117, 35674491, 36259929, 36302773, 36909531, 37020024, 37410842, 37491604, 37992713, 38227611, 38383785, 38383789]; RPL5 [HINT, Wang; PMID 23636399, 25901680, 25957688, 27665925, 29143818, 31080011, 31160784, 32268098, 32601485, 32669547, 32680882, 32687489, 33009412, 33479117, 35271311, 35674491, 36259929, 36302773, 36909531, 37020024, 37410842, 37491604, 37992713, 38227611, 38383785, 38383789]; RPL7 [HINT, Wang; PMID 23636399, 25901680, 25957688, 27665925, 29143818, 31080011, 31160784, 32268098, 32601485, 32669547, 32680882, 32687489, 33009412, 33479117, 35674491, 36259929, 36302773, 36909531, 37020024, 37410842, 37491604, 37992713, 38227611, 38383785, 38383789]

Intercellular roles and location: intracellular

Target: RPL21
Identifier: P46778
Protein name: Large ribosomal subunit protein eL21